Text mining of the figure suggests these Homo sapiens genes: EGFR, RET, KRAS, PTEN, MTOR

Caption: Targeted therapies in RAS-RAF-MAPK pathway. Approved treatments and treatments under investigation in RAS-RAF-MEK-ERK and PI3K-AKT-mTOR pathways. Treatments in ongoing clinical trials are marked with an asterisk (not approved by the FDA). Abbreviations: T-DM1, trastuzumab emtansine; T-DXd, trastuzumab deruxtecan
Paper: Current and Emerging Treatment Paradigms in Colorectal Cancer: Integrating Hallmarks of Cancer. Clara Salva de Torres, et al. Int J Mol Sci. 2024 Jul;25(13). PMC11241496, F2
Pathway figure: Targeted therapies in RAS-RAF-MAPK pathway
